Reaction: NADP+ + trans-2,3-Didehydroacyl-CoA <-> H+ + NADPH + trans,trans-2,3,4,5-Tetradehydroacyl-CoA (SABIO-RK)
KEGG Reaction: R04319